Relations of Homo sapiens PCBD1 in HumanCyc, through Pathway Commons
Pathway Commons derived these pairs by rule from the database's reactions. Any PMIDs belong to those reactions, and may not test the pair.

PCBD1 catalyses a step that follows the step catalysed by PAH [PMID 3298976, 7744010, 8352282, 8444860, 8889590, 9450897 and 2 more]; TH [PMID 2575455, 6127111, 7744010, 8101641, 8352282, 8444860 and 2 more]; TPH1 [PMID 7744010, 7986090, 8352282, 8444860, 10727395, 10872454 and 2 more]; TPH2 [PMID 7744010, 8352282, 8444860, 10727395, 10872454, 12379098 and 2 more].